Text mining of the figure suggests these Homo sapiens genes: AR, AN, SEMA3C, BCL2, FOXA1

Caption: Mechanisms of CRPC development. AR signalling can be activated via AR amplification or mutation to allow signalling despite castrate levels of androgens (hypersensitive pathway), AR variants mediate AR signaling in the absence of androgens, or through intratumoral steroidogenesis de novo or from adrenal androgens. Alternatively, AR signaling may be mediated via non-androgenic steroids (promiscuous pathway), while RTK signalling cascades allow tumor cells to survive without androgens (RTK crosstalk). In the absence of AR, survival can be enhanced through cell-intrinsic pathways, such as loss of phosphatase and tensin homologue (PTEN) or upregulation of anti-apoptotic Bcl-2 proteins (bypass pathway). Androgen independent prostate cancer stem cells undergo androgen independent self-renewal, persist after ADT, and seed tumor relapse. The potential role of SEMA3C in each resistance mechanism is described as shown. AR: androgen receptor, DHEA: dehydroepiandrosterone, DHT: dihydrotestosterone, RTK: receptor tyrosine kinase. Dotted red arrows indicate multi-step process, curved blue arrows indicate cell self-renewal and red solid arrows signify signaling pathways.
Paper: Semaphorin 3C as a Therapeutic Target in Prostate and Other Cancers. Daniel H.F. Hui, et al. Int J Mol Sci. 2019 Feb;20(3):774. PMC6386986, Figure 5
Pathway figure: CRPC development
